Nfatc3 (MGI:MGI:103296)
GO-CAM causal activity model. Organism: Mus musculus.

Annotated activities:
- Nfatc3 has DNA binding; input Myog [direct assay: PMID 18676376]
- Nfatc3 has DNA binding [direct assay: PMID 16260608]
- Nfatc3 has DNA-binding transcription activator activity, RNA polymerase II-specific; input Il2 [direct assay: PMID 9017603]
- Nfatc3 has DNA-binding transcription activator activity, RNA polymerase II-specific; input Tnfsf11; occurs in osteoblast [direct assay: PMID 21514407]
- Nfatc3 has DNA-binding transcription factor activity [direct assay: PMID 16998587]
- Nfatc3 has chromatin binding; input Tnfsf11; occurs in osteoblast [direct assay: PMID 21514407]
- Nfatc3 has chromatin binding; input Myh3; occurs in myoblast [direct assay: PMID 24301466]
- Nfatc3 has chromatin binding; input Myog [direct assay: PMID 18676376]
- Nfatc3 has chromatin binding; input Sftpb [direct assay: PMID 16998587]
- Nfatc3 has cis-regulatory region sequence-specific DNA binding; input Il4 [direct assay: PMID 9017603]
- Nfatc3 has cis-regulatory region sequence-specific DNA binding; input Il2 [direct assay: PMID 9017603]
- Nfatc3 acts causally upstream of or within skeletal muscle fiber development (occurs in soleus) [mutant phenotype: PMID 11254352]
- Nfatc3 acts causally upstream of or within cellular respiration (occurs in heart) [mutant phenotype: PMID 12750314]
- Nfatc3 acts causally upstream of or within positive regulation of transcription by RNA polymerase II (input Abca3) [direct assay: PMID 16998587]
- Nfatc3 acts causally upstream of or within positive regulation of transcription by RNA polymerase II (input Foxa1) [direct assay: PMID 16998587]
- Nfatc3 acts causally upstream of or within muscle cell development (occurs in cardiovascular system; results in development of vascular associated smooth muscle cell) [genetic interaction: PMID 11439183]
- Nfatc3 acts causally upstream of or within myotube differentiation [mutant phenotype: PMID 23206701]
- Nfatc3 acts causally upstream of or within smooth muscle cell differentiation (occurs in extraembryonic vascular system; results in acquisition of features of vascular associated smooth muscle cell) [genetic interaction: PMID 11439183]
- Nfatc3 acts causally upstream of or within branching involved in blood vessel morphogenesis (occurs in extraembryonic vascular system) [genetic interaction: PMID 11439183]
- Nfatc3 acts causally upstream of or within branching involved in blood vessel morphogenesis (occurs in cardiovascular system) [genetic interaction: PMID 11439183]
- Nfatc3 acts causally upstream of or within cellular response to calcium ion (occurs in mast cell) [direct assay: PMID 23219532]
- Nfatc3 acts causally upstream of or within T cell differentiation [mutant phenotype: PMID 9768749]
- Nfatc3 acts causally upstream of or within cardiac muscle hypertrophy in response to stress [genetic interaction: PMID 12370307]
- Nfatc3 acts causally upstream of or within positive regulation of transcription by RNA polymerase II (input Myl4) [genetic interaction: PMID 18676376]
- Nfatc3 acts causally upstream of or within positive regulation of transcription by RNA polymerase II (input Egr3) [direct assay: PMID 10755616]
- Nfatc3 acts causally upstream of or within thymus development [mutant phenotype: PMID 9768749]
- Nfatc3 acts causally upstream of or within smooth muscle cell differentiation (occurs in cardiovascular system; results in acquisition of features of vascular associated smooth muscle cell) [genetic interaction: PMID 11439183]
- Nfatc3 acts causally upstream of or within heart development [genetic interaction: PMID 12750314]
- Nfatc3 acts causally upstream of or within positive regulation of transcription by RNA polymerase II (input Ppp3r1) [genetic interaction: PMID 16998587]
- Nfatc3 acts causally upstream of or within positive regulation of transcription by RNA polymerase II (input Igf1) [genetic interaction: PMID 17229811]
- Nfatc3 acts causally upstream of or within calcineurin-NFAT signaling cascade (occurs in dorsal root ganglion) [genetic interaction: PMID 19179536]
- Nfatc3 acts causally upstream of or within calcineurin-NFAT signaling cascade [genetic interaction: PMID 18676376]
- Nfatc3 acts causally upstream of or within skeletal muscle fiber development (occurs in extensor digitorum longus) [mutant phenotype: PMID 11254352]
- Nfatc3 acts causally upstream of or within positive regulation of transcription by RNA polymerase II (input Sftpc) [genetic interaction: PMID 16998587]
- Nfatc3 acts causally upstream of or within regulation of store-operated calcium entry (occurs in myoblast) [mutant phenotype: PMID 23206701]
- Nfatc3 acts causally upstream of or within regulation of DNA-templated transcription [direct assay: PMID 16260608]
- Nfatc3 acts causally upstream of or within positive regulation of transcription by RNA polymerase II (occurs in myotube; input Myh7; input Myh3) [genetic interaction: PMID 24301466]
- Nfatc3 acts causally upstream of or within positive regulation of transcription by RNA polymerase II (input Sftpa1) [genetic interaction: PMID 16998587]
- Nfatc3 acts causally upstream of or within muscle cell development (occurs in extraembryonic vascular system; results in development of vascular associated smooth muscle cell) [genetic interaction: PMID 11439183]
- Nfatc3 acts causally upstream of or within positive regulation of transcription by RNA polymerase II (input Sftpb) [genetic interaction: PMID 16998587]
- Nfatc3 acts causally upstream of or within response to hypoxia (occurs in pancreatico-duodenal artery) [direct assay: PMID 17403661]
- Nfatc3 acts causally upstream of or within cellular response to lithium ion (occurs in brain; occurs in CNS neuron (sensu Vertebrata)) [direct assay: PMID 20530871]
- Nfatc3 acts causally upstream of or within myotube cell development [mutant phenotype: PMID 18676376]
- Nfatc3 acts causally upstream of or within heart development (results in development of heart) [genetic interaction: PMID 17229811]
- Nfatc3 acts causally upstream of or within blood vessel remodeling (occurs in pulmonary artery) [mutant phenotype: PMID 17403661]
- Nfatc3 acts causally upstream of or within positive regulation of transcription by RNA polymerase II (input Foxa2) [direct assay: PMID 16998587]
- Nfatc3 acts causally upstream of or within positive regulation of transcription by RNA polymerase II (input Col1a1) [direct assay: PMID 17430895]
- Nfatc3 has protein binding; input Dnajb6 [physical interaction: PMID 16260608]
- Nfatc3 has sequence-specific DNA binding; input Il4 [direct assay: PMID 7650004]
- Nfatc3 has transcription factor binding; input Myod1 [direct assay: PMID 18676376]
Other statements:
- Nfatc3 (located in cytoplasm (part of mast cell)) [direct assay: PMID 23219532]
- Nfatc3 (located in cytoplasm) [direct assay: PMID 12091710]
- Nfatc3 (located in cytosol (part of brain; part of CNS neuron (sensu Vertebrata))) [direct assay: PMID 20530871]
- Nfatc3 (located in nucleus (part of CNS neuron (sensu Vertebrata); part of brain)) [direct assay: PMID 20530871]
- Nfatc3 (located in nucleus (part of cardiac muscle cell)) [direct assay: PMID 12370307]
- Nfatc3 (located in nucleus (part of epithelial cell of lung; part of alveolus epithelium)) [direct assay: PMID 16998587]
- Nfatc3 (located in nucleus (part of epithelial cell of lung; part of bronchiole epithelium)) [direct assay: PMID 16998587]
- Nfatc3 (located in nucleus (part of lower leg muscle)) [direct assay: PMID 18978355]
- Nfatc3 (located in nucleus (part of mast cell)) [direct assay: PMID 23219532]
- Nfatc3 (located in nucleus (part of pulmonary artery)) [direct assay: PMID 17403661]
- Nfatc3 (located in nucleus) [direct assay: PMID 14517551]